MMRN1: innate immunity interactions
Curated in InnateDB. Organism: Homo sapiens.

- Complex of 103 interactors (physical association). anti bait coimmunoprecipitation, peripheral blood, PMID 22278372